MIR4429 (Homo sapiens): relations recorded in Comparative Toxicogenomics Database

MIR4429 is affected by chromium(6+) [PMID 35101437]; sodium arsenite [PMID 34032870].